Causal activity model. Organism: Mus musculus.

1. pyridoxal phosphatase activity, enabled by Pdxp [direct assay: PMID 24338687]
   input: pyridoxal 5'-phosphate(2-) [PMID 24338687]
   occurs in: cytosol [PMID 1322411, PMID 15580268]
   part of: vitamin B6 catabolic process (primary output 4-pyridoxic acid; primary input pyridoxal 5'-phosphate(2-)) [PMID 30327125]
   provides input for step 2 (pyridoxal oxidase activity)
2. pyridoxal oxidase activity
   occurs in: cytosol
   output: 4-pyridoxic acid [PMID 4332724]
   part of: vitamin B6 catabolic process (primary output 4-pyridoxic acid; primary input pyridoxal 5'-phosphate(2-)) [PMID 4332724]

Gene products: Pdxp

Model: Vitamin B6 Catabolic Process 1 (Mouse)